GBE1
Organism: Homo sapiens
Identifier: Q04446
Protein name: 1,4-alpha-glucan-branching enzyme

Regulation collected from pathway and interaction resources:
1. HIF1A (Hypoxia-inducible factor 1-alpha) induces transcription of GBE1 [ARACNe-GTEx, DoRothEA-A, HTRIdb, PAZAR, RegNetwork, TRED, DoRothEA confidence A; PMID 19828020, 21447827]
2. AR (Androgen receptor) regulates transcription of GBE1 [HTRIdb; PMID 20610535]
3. EPAS1 (Endothelial PAS domain-containing protein 1) regulates transcription of GBE1 [PAZAR, ReMap, DoRothEA confidence B; PMID 20061373]
4. Binding partners, no direction known: PGD [HPRD, SPIKE; PMID 16169070]

Intercellular roles and location: intracellular